Exercise on obesity-induced mitochondrial dysfunction in skeletal muscle
Effects of exercise on obesity-induced mitochondrial dysfunction in skeletal muscle. Jun-Won Heo, et al. Korean J Physiol Pharmacol. 2017 Nov;21(6):567-577. PMC5709473, Fig. 5

As a caspase-dependent pathway, obesity increases the Bax/Bcl-2 ratio and facilitates mPTP opening. Upon mPTP opening, cytochrome c is released from mitochondria to the cytosol. Released cytochrome c activates caspase-9 and cleaves caspase-3. Cleaved caspase-3 induces DNA fragmentation, leading to apoptosis. The relationship between obesity and the caspase-independent pathway has been rarely studied. ↓, decrease; ↑, increase; mPTP, mitochondrial permeability transition pore; AIF, apoptosis-inducing factor; Endo G, endonuclease G.

Automatic matches of the figure's words to Homo sapiens gene names (unchecked): BAX, AIFM1, BCL2, CASP4, CASP14, CASP1, ENDOG, CASP2, CASP12, CASP3, CASP9, CASP10, CASP6, CASP8, CASP7, CASP5
